Pathway: L-methionine biosynthesis via salvage pathway
Organism: Photorhabdus laumondii subsp. laumondii (strain DSM 15139 / CIP 105565 / TT01) (Photorhabdus luminescens subsp. laumondii)

Class: Amino-acid biosynthesis

Sub-pathway: S-methyl-5-thio-alpha-D-ribose 1-phosphate from S-methyl-5'-thioadenosine (hydrolase route)
Step 1 of 2: 5'-methylthioadenosine/S-adenosylhomocysteine nucleosidase, gene mtnN (plu0906), UniProt Q7N841, EC 3.2.2.9
  S-adenosyl-L-homocysteine + H2O = S-(5-deoxy-D-ribos-5-yl)-L-homocysteine + adenine [RHEA:17805]
  S-methyl-5'-thioadenosine + H2O = 5-(methylsulfanyl)-D-ribose + adenine [RHEA:13617]
  5'-deoxyadenosine + H2O => 5-deoxy-D-ribose + adenine [RHEA:29859]
  Function: Catalyzes the irreversible cleavage of the glycosidic bond in both 5'-methylthioadenosine (MTA) and S-adenosylhomocysteine (SAH/AdoHcy) to adenine and the corresponding thioribose, 5'-methylthioribose and S-ribosylhomocysteine, respectively. Also cleaves 5'-deoxyadenosine, a toxic by-product of radical S-adenosylmethionine (SAM) enzymes, into 5-deoxyribose and adenine. Thus, is required for in vivo function of the radical SAM enzymes biotin synthase and lipoic acid synthase, that are inhibited by 5'-deoxyadenosine accumulation.
  Evidence for the pathway: by sequence model
